MNXR197949: 2-aminophenol:oxygen 1,6-oxidoreductase (decyclizing)

Reaction: 2-aminophenol (MNXM1100) + O2 (MNXM735438) = 2-aminomuconate 6-semialdehyde (MNXM1371250)
Mass and charge balanced.
Compounds:
- 2-aminophenol (MNXM1100; chebi:18112), C6H7NO, charge 0, SMILES NC1=C(O)C=CC=C1
- O2 (MNXM735438; chebi:15379), O2, charge 0, SMILES O=O
- 2-aminomuconate 6-semialdehyde (MNXM1371250; chebi:77634), C6H7NO3, charge 0, SMILES [NH3+]/C(=C/C=C\C=O)C(=O)[O-]
EC numbers: 1.13.11.-; 1.13.11.74 (2-aminophenol 1,6-dioxygenase)

The same reaction in each source database:
- KEGG R05405 (2-aminophenol:oxygen 1,6-oxidoreductase (decyclizing)): 2-Aminophenol + Oxygen <=> 2-Aminomuconate semialdehyde
- Rhea 26305: 2-aminophenol + O2 = 2-aminomuconate 6-semialdehyde
- SABIO-RK 5011: O2 + 2-Aminophenol = 2-Aminomuconate semialdehyde
- ModelSEED rxn03705 (R05405; 2-aminophenol:oxygen 1,6-oxidoreductase (decyclizing)): O2 + o-Aminophenol = 2-Aminomuconate semialdehyde
